RHEA:11868: D-arabinitol dehydrogenase (NADP(+))

Enzyme classification: EC 1.1.1.287, D-arabinitol dehydrogenase (NADP(+))
Equation: D-arabinitol + NADP(+) = D-ribulose + NADPH + H(+)
Left side:
- D-arabinitol: CHEBI:18333; formula C5H12O5, charge 0; SMILES OC[C@@H](O)C(O)[C@H](O)CO
- NADP(+) [NADP(3−)]: CHEBI:58349; formula C21H25N7O17P3, charge -3; SMILES NC(=O)c1ccc[n+]([C@@H]2O[C@H](COP(=O)([O-])OP(=O)([O-])OC[C@H]3O[C@@H](n4cnc5c(N)ncnc54)[C@H](OP(=O)([O-])[O-])[C@@H]3O)[C@@H](O)[C@H]2O)c1
Right side:
- D-ribulose: CHEBI:17173; formula C5H10O5, charge 0; SMILES O=C(CO)[C@H](O)[C@H](O)CO
- NADPH [NADPH(4−)]: CHEBI:57783; formula C21H26N7O17P3, charge -4; SMILES NC(=O)C1=CN([C@@H]2O[C@H](COP(=O)([O-])OP(=O)([O-])OC[C@H]3O[C@@H](n4cnc5c(N)ncnc54)[C@H](OP(=O)([O-])[O-])[C@@H]3O)[C@@H](O)[C@H]2O)C=CC1
- H(+) [hydron]: CHEBI:15378; formula H, charge 1; SMILES [H+]
Reaction SMILES (left to right): OC[C@@H](O)C(O)[C@H](O)CO.NC(=O)C1=CC=C[N+]([C@@H]2O[C@H](COP(=O)([O-])OP(=O)([O-])OC[C@H]3O[C@@H](N4C=NC5=C4N=CN=C5N)[C@H](OP(=O)([O-])[O-])[C@@H]3O)[C@@H](O)[C@H]2O)=C1>>O=C(CO)[C@H](O)[C@H](O)CO.NC(=O)C1=CN([C@@H]2O[C@H](COP(=O)([O-])OP(=O)([O-])OC[C@H]3O[C@@H](N4C=NC5=C4N=CN=C5N)[C@H](OP(=O)([O-])[O-])[C@@H]3O)[C@@H](O)[C@H]2O)C=CC1.[H+]
Status: approved, chemically balanced.
Gene Ontology function: GO:0033709 D-arabinitol dehydrogenase (NADP+) activity
Cross-references: KEGG R07144; MetaCyc RXN-7972

Enzymes curated in Swiss-Prot (1 proteins, 1 organisms):
- Uromyces fabae (Rust fungus): ARD1, D-arabinitol dehydrogenase 1 (Q4R0J7; experimental; PMID:15796718)

Literature: PMID:15796718
